# ecto-NOX disulfide-thiol exchanger
KEGG ortholog K24982
Symbol: ENOX

Functional classification
  KEGG Orthology (KO) > Brite Hierarchies > Protein families: signaling and cellular processes > Domain-containing proteins not elsewhere classified
  Domain-containing proteins not elsewhere classified > Other domain-containing proteins > RRM domain-containing proteins

Genes in model organisms
  Homo sapiens (human): ENOX2, ENOX1
  Mus musculus (house mouse): Enox2, Enox1
  Drosophila melanogaster (fruit fly): CG10948
  Rattus norvegicus (rat): Enox2, Enox1
  Danio rerio (zebrafish): enox1, enox2

References
  Jiang Z et al. Molecular cloning and characterization of a candidate human growth-related and time-keeping constitutive cell surface hydroquinone (NADH) oxidase. Biochemistry 47:14028-38 (2008) doi:10.1021/bi801073p
  Chueh PJ et al. Molecular cloning and characterization of a tumor-associated, growth-related, and time-keeping hydroquinone (NADH) oxidase (tNOX) of the HeLa cell surface. Biochemistry 41:3732-41 (2002) doi:10.1021/bi012041t
